S-adenosyl-L-methionine biosynthesis in Salmonella dublin (strain CT_02021853)

Class: Amino-acid biosynthesis

Sub-pathway: S-adenosyl-L-methionine from L-methionine
Step 1 of 1: S-adenosylmethionine synthase, gene metK (SeD_A3433), UniProt B5FUK0, EC 2.5.1.6
  L-methionine + ATP + H2O = S-adenosyl-L-methionine + phosphate + diphosphate [RHEA:21080]
  Cofactors: Mg(2+), K(+)
  Location: Cytoplasm
  Function: Catalyzes the formation of S-adenosylmethionine (AdoMet) from methionine and ATP. The overall synthetic reaction is composed of two sequential steps, AdoMet formation and the subsequent tripolyphosphate hydrolysis which occurs prior to release of AdoMet from the enzyme.
  Evidence for the pathway: by sequence model
